Suoliviridae DNA helicase
KEGG ortholog K26927
